Relations of Homo sapiens PLAG1 in Comparative Toxicogenomics Database, through Pathway Commons
This database curates links between chemicals and genes. Its gene-to-gene pairs are inferred by rule, often only because both genes are linked to the same chemical, so the cited papers may not show a direct effect.

PLAG1 has its expression controlled by NOG [PMID 27188386]; PPARA [PMID 19710929].
PLAG1 is affected by 2-palmitoylglycerol [PMID 37199045]; Aflatoxin B2 alpha [PMID 30157460]; BKM120 [PMID 36139627]; N(alpha)-methyl-L-tryptophan [PMID 31054353]; aldehyde [PMID 25014914]; all-trans-retinoic acid [PMID 33167477]; aristolochic acid A [PMID 33212167]; benzo[a]pyrene [PMID 21632981, 30157460]; benzo[e]pyrene [PMID 30157460]; bisphenol A [PMID 31601247, 33670352]; butanal [PMID 26079696]; cisplatin [PMID 27392435]; cyclosporin A [PMID 25562108, 27989131]; dexamethasone [PMID 16144937]; dorsomorphin [PMID 27188386]; doxorubicin [PMID 29803840]; formaldehyde [PMID 20655997]; leflunomide [PMID 28988120]; methapyrilene [PMID 30157460]; methylmercury chloride [PMID 28001369]; nickel atom [PMID 24768652, 25583101]; pentanal [PMID 26079696]; phenylmercury acetate [PMID 26272509, 27188386]; pirinixic acid [PMID 19710929]; propanal [PMID 26079696].
PLAG1 is affected by quercetin [PMID 21632981]; silicon dioxide [PMID 25895662]; sodium arsenite [PMID 34032870]; sotorasib [PMID 36139627]; sunitinib [PMID 31533062]; trametinib [PMID 36139627]; urethane [PMID 28818685]; valproic acid [PMID 19101580, 23179753, 24935251, 25192806, 25979313, 28001369 and 2 more].